Organism: Bos taurus
Type: enzyme
General function: Involved in chromatin binding

Associated metabolites
Zinc

Protein: RNF2 protein (gene RNF2, UniProt A6QLQ0, BMDBP02329)